Organism: Staphylococcus aureus (strain NCTC 8325 / PS 47)

Sub-pathway: succinate from succinyl-CoA (ligase route)
Step 1 of 1: Succinate--CoA ligase [ADP-forming] subunit beta, gene sucC (SAOUHSC_01216), UniProt Q2FZ37, EC 6.2.1.5
  succinyl-CoA + ADP + phosphate => succinate + ATP + CoA [RHEA:17661]
  succinyl-CoA + GDP + phosphate => GTP + succinate + CoA [RHEA:22120]
  Cofactors: Mg(2+)
  Evidence for the pathway: by sequence model

Pathway: tricarboxylic acid cycle (carbohydrate metabolism) in Staphylococcus aureus (strain NCTC 8325 / PS 47).
